Type: synthetic organic

Targets:
1. A2B receptor [ADORA2B] (antagonist; pKi 8.4; human; PMID 16219300)
2. Caspase 1 [CASP1] (inhibitor, inhibition; human; PMID 17572009)

Ligand: AS101